Polypeptide chain elongation in Mus musculus (Mouse)

Class: Protein biosynthesis

Member: Elongation factor G, mitochondrial, gene Gfm1, UniProt Q8K0D5, EC 3.6.5.-
  GTP + H2O => GDP + phosphate + H(+) [RHEA:19669]
  Location: Mitochondrion
  Function: Mitochondrial GTPase that catalyzes the GTP-dependent ribosomal translocation step during translation elongation. During this step, the ribosome changes from the pre-translocational (PRE) to the post-translocational (POST) state as the newly formed A-site-bound peptidyl-tRNA and P-site-bound deacylated tRNA move to the P and E sites, respectively. Catalyzes the coordinated movement of the two tRNA molecules, the mRNA and conformational changes in the ribosome. Does not mediate the disassembly of ribosomes from messenger RNA at the termination of mitochondrial protein biosynthesis.
  Evidence for the pathway: by sequence model
Member: Elongation factor Ts, mitochondrial, gene Tsfm, UniProt Q9CZR8
  Location: Mitochondrion matrix
  Function: Associates with the EF-Tu.GDP complex and induces the exchange of GDP to GTP. It remains bound to the aminoacyl-tRNA.EF-Tu.GTP complex up to the GTP hydrolysis stage on the ribosome. Participates in mitochondrial translation (By similarity).
  Evidence for the pathway: by similarity
Member: Elongation factor Tu, mitochondrial, gene Tufm, UniProt Q8BFR5, EC 3.6.5.3
  GTP + H2O => GDP + phosphate + H(+) [RHEA:19669]
  Location: Mitochondrion matrix
  Evidence for the pathway: by similarity
